EC 1.8.4.12: peptide-methionine (R)-S-oxide reductase (BRENDA) (part 1 of 7)
Synonyms: 1-Cys methionine sulfoxide reductase B, 1-Cys MSRB, CBS-1, CBS1, cysteine-containing methionine-R-sulfoxide reductase, methionine sulfoxide reductase, methionine sulfoxide reductase B, methionine sulfoxide reductase B1, methionine sulfoxide reductase B2, methionine sulfoxide reductase B3, methionine sulfoxide reductase MsrB3, methionine sulfoxide reductases B, methionine sulfoxide reductases B2, methionine sulphoxide reductase, methionine-R-sulfoxide reductase, methionine-R-sulfoxide reductase B, methionine-R-sulfoxide reductase B2, More, MSR, MsrA/B, MsrA/MsrB, msrAB, MsrABTk, MsrB, MSRB1, MsrB2, MsrB3, MsrB3A, MSRB4, MsrB7, MsrB8, MsrBA, NtMsrB2, peptide methionine sulfoxide reductase, peptide methionine sulfoxide reductase type B, PilB, PilB protein, PMSR, Sel-X, selenocysteine-containing methionine-R-sulfoxide reductase, selenoprotein R, SelR, sulindac reductase, YeaA
BRENDA pathways: glutathione metabolism; methionine metabolism
KEGG pathways: Glutathione metabolism

Protein in Homo sapiens: studied in [Moskovitz 2000, Moskovitz 2005a, Petropoulos 2005, Jung 2002, Vougier 2004, Binger 2010, Pascual 2010, Lim 2012, Kwak 2012]; MsrB variants one of which is also called Sel-X, encoded by distinct genes, MsrB is a selenoprotein [Weissbach 2005]; MsrB, one isozyme of which is termed CBS-1 [Picot 2004]; MSRB2 (Q9Y3D2) [Lowther 2002, Cabreiro 2009, Cabreiro 2008]; several splicing variants resulting in three isozymes MsrB1-3 [Schallreuter 2006]; isozymes MsrB1-3 [Moskovitz 2005b]; isozymes MsrB1 or selenoprotein R, MsrB2 or CBS-1, and MsrB3 [Marchetti Maria 2005]; isozymes MsrB1, MsrB2, and MsrB3 [Kim 2005]; isozyme MsrB2 [Sagher 2006]; MSRB3 (Q8IXL7) (MSRB3 (Q8IXL7): overexpressed in Escherichia coli BL21) [Kim 2008]; MSRB3 (Q8IXL7) [Kim 2007, Javitt 2020, Cao 2018]; MSRB1 (Q9NZV6) [De Luca 2007, Schallreuter 2008, He 2018]; MSRB3 (Q8IXL7), MSRB2 (Q9Y3D2) [Picot 2007]; MSRB3 (Q8IXL7), MSRB1 (Q9NZV6) [Lourenco Dos Santos 2018]
Reaction and mechanism in Homo sapiens: L-methionine (R)-sulfoxide + thioredoxin = L-methionine + thioredoxin disulfide + H2O (the active site selenocysteine SeC169 is essential for enzyme activity) [Jung 2002]; peptide-L-methionine + thioredoxin disulfide + H2O = peptide-L-methionine (R)-S-oxide + thioredoxin (catalytic mechanism involving residues at positions 95, 41, 97, 77, and 80, molecular modeling, role of selenocysteine- and cysteine residues in catalysis, overview) [Kim 2005]; peptide-L-methionine + thioredoxin disulfide + H2O = peptide-L-methionine (R)-S-oxide + thioredoxin (catalytic mechanism and the role of cofactor recycling in vivo) [Sagher 2006]
Natural substrates and products in Homo sapiens: L-methionine (R)-sulfoxide + thioredoxin -> L-methionine + thioredoxin disulfide + H2O (Msr is specific for the R-isomer) [Moskovitz 2000]; L-methionine (R)-sulfoxide + thioredoxin -> L-methionine + thioredoxin disulfide + H2O (MsrB is specific for the R-form, enzyme variants with specificities for either free or protein-bound methionine) [Weissbach 2005]; the enzyme protects cells against oxidative damage and plays a role in age-related and neurological diseases, like Parkinsons or Alzheimers disease [Weissbach 2005]; L-methionine (R)-sulfoxide + thioredoxin -> L-methionine + thioredoxin disulfide + H2O (MsrB is specific for the R-form) [Moskovitz 2005a, Petropoulos 2005]; recycling of free methionine, enzyme reverses the oxidative damage at methionine protein residues oxidized to methionine sulfoxide being a major cause of aging and age-related diseases, Msr can regulate protein function, be involved in signal transduction, and prevent accumulation of faulty proteins, MsrB has several different physiological repair and regulatory functions, overview [Moskovitz 2005a]; cellular system of balancing native proteins and oxidatively damaged proteins by use of protein biosynthesis, protein oxidative modification, protein elimination, and oxidized protein repair involving the enzyme, overview, enzyme protects against oxidative damage of proteins, loss of enzyme activity is age-related [Petropoulos 2005]; protein L-methionine (R)-sulfoxide + thioredoxin -> protein L-methionine + thioredoxin disulfide (type B enzyme CBS1 is stereospecific for the R-stereomer of methionine residues of peptides and proteins) [Jung 2002]; protein-L-methionine (R)-sulfoxide + dithiothreitol -> protein-L-methionine + dithiothreitol disulfide + H2O (type B enzyme CBS1 is stereospecific for the R-stereomer of methionine residues of peptides and proteins) [Jung 2002]; downregulation of CBS-1 during replicative senescence of cells leads to accumulation of oxidized proteins and age-related increased oxidative damage [Picot 2004]; calmodulin-L-methionine (R)-sulfoxide + thioredoxin -> calmodulin-L-methionine + thioredoxin disulfide + H2O (MsrB is specific for the R-form, enzyme provides protection against oxidative damage by reactive oxygen species and has a repair function for oxidized protein methionine residues, which restores the calmodulin binding to adenylate cyclase of the pathogen Bordetella pertussis, which is an essential step for the bacterium to enter host cells, overview) [Vougier 2004]
Natural substrates and products in Homo sapiens: L-methionine-(R)-S-oxide + thioredoxin <=> L-methionine + thioredoxin disulfide + H2O (MsrB is involved in regulation of protein function and in elimination of reactive oxygen species via reversible methionine formation besides protein repair in human skin) [Schallreuter 2006]; L-methionine-(R)-S-oxide + thioredoxin -> L-methionine + thioredoxin disulfide + H2O (substrates are HIV-2, which is inactivated by oxidation of its methionine residues M76 and M95, the potassium channel of the brain, the inhibitor IkappaB-alpha, or calmodulin, overview) [Moskovitz 2005b]; roles of methionine sulfoxide reductases in antioxidant defense, protein regulation via alternating it between active and inactive form, and survival, MsrB protects cells from the cytotoxic effects of reactive oxygen species, ROS, overview, the enzyme is involved in age-related diseases such as Alzheimer's or Parkinson's diseases as well as in diseases caused by prions, mechanism, overview, enzyme involvement in protein repair and associated factors, protein regulation pathway, overview [Moskovitz 2005b]; L-methionine-(R)-S-oxide + thioredoxin -> L-methionine + thioredoxin disulfide + H2O (stereospecific reduction, the isozymes of MsrB are involved in lens cell viability and oxidative stress protection) [Marchetti Maria 2005]; L-methionine-(R)-S-oxide + thioredoxin -> L-methionine + thioredoxin disulfide + H2O [Kim 2005]; L-methionine-(R)-S-oxide + thioredoxin -> L-methionine + thioredoxin disulfide + H2O (the cofactor thioredoxin can be recycled in vivo by thionein due to its high content of cysteines, overview) [Sagher 2006]; Sp1 transcription factor may play a central role in expression of the human MsrB1 gene. The MsrB1 promoter activity appears to be controlled by epigenetic modifications such as methylation [De Luca 2007]; peptide-L-methionine-(R)-S-oxide + thioredoxin -> peptide-L-methionine + thioredoxin disulfide + H2O (upon oxidative stress, the overexpression of methionine sulfoxide reductase B2 leads to the preservation of mitochondrial integrity by decreasing the intracellular reactive oxygen species build-up through its scavenging role, hence contributing to cell survival and protein maintenance) [Cabreiro 2008]; L-methionine (R)-sulfoxide + thioredoxin -> L-methionine + thioredoxin disulfide + H2O [Binger 2010]
Substrates and products in Homo sapiens: (R)-methyl 4-tolyl sulfoxide + thioredoxin -> ? [Moskovitz 2000]; dabsyl-L-methionine (R)-sulfoxide + thioredoxin -> dabsyl-L-methionine + thioredoxin disulfide + H2O (FMsr is specific for the R-isomer) [Moskovitz 2000]; substrate specificity [Moskovitz 2000]; enzyme reduces oxidized methionine residues of the alpha-1-proteinase inhibitor, calmodulin, and thrombomodulin, which become reversibly inactivated upon oxidation [Weissbach 2005]; calmodulin-L-methionine (R)-sulfoxide + thioredoxin -> calmodulin-L-methionine + thioredoxin disulfide + H2O (MsrB is specific for the R-form, recombinant human calmodulin, recombinant human enzyme, artificial system, determination of oxidized methionine residues being reduced by the enzyme, overview) [Vougier 2004]; L-methionine (R)-sulfoxide + thioredoxin -> L-methionine + thioredoxin disulfide + H2O (MsrB is specific for the R-isomer, no activity with the S-isomer) [Lowther 2002]; L-methionine-(R)-S-oxide + thioredoxin <=> L-methionine + thioredoxin disulfide + H2O (stereospecific reduction, MsrB accepts free and protein-bound substrates) [Schallreuter 2006]; L-methionine-(R)-S-oxide + thioredoxin -> L-methionine + thioredoxin disulfide + H2O (stereospecific reduction) [Moskovitz 2005b, Marchetti Maria 2005]; the enzyme utilizes free and protein-bound methionine-(R)-S-oxide as substrate, but prefers the latter, methionine oxidation inactivates the proteins showing equal distribution of S-MetO and R-MetO [Moskovitz 2005b]; L-methionine-(R)-S-oxide + thioredoxin -> L-methionine + thioredoxin disulfide + H2O (isozymes MsrB1, MsrB2, and MsrB3) [Kim 2005]; the thioredoxin dependence is different for selenocysteine- and cysteine-containing enzyme, overview [Kim 2005]; L-methionine-(R)-S-oxide + DTT -> L-methionine + DTT disulfide + H2O [Sagher 2006]; L-methionine-(R)-S-oxide + thioredoxin -> L-methionine + thioredoxin disulfide + H2O [Sagher 2006]; dabsyl L-methionine (R)-sulfoxide + thioredoxin -> dabsyl L-methionine + thioredoxin disulfide + H2O (cytosolic human thioredoxin 1, mitochondrial rat thioredoxin 2 lacking a mitochondrial signal peptide or Escherichia coli thioredoxin) [Kim 2008]; dabsyl-L-methionine (R)-sulfoxide + dithiothreitol -> dabsyl-L-methionine + dithiothreitol disulfide + H2O [Kim 2008, Pascual 2010, Lim 2012, Kwak 2012]; dabsyl-L-methionine (R)-sulfoxide + thioredoxin -> dabsyl-L-methionine + thioredoxin disulfide + H2O (rTrx2 physically interacts with oxidized MsrB2 through a disulfide bond. Thioredoxin- and dithiothreitol-dependent activities are approximately equal) [Kim 2008]
Substrates and products in Homo sapiens: dabsyl-L-methionine-(R)-S-oxide + dithiothreitol -> dabsyl-L-methionine + DTT disulfide + H2O [Kim 2008]; MsrB3 physically interacts with the sulfenic acid intermediate of these oxidized enzymes to directly form an intermolecular disulfide bond [Kim 2008]; methionine-oxidized amyloid fibrils (methionine-oxidized monomer and fibrillar apoC-II) are poor substrates for human methionine sulfoxide reductase B2. At Msr concentrations of more than 0.0005 mM, approximately 90% of monomeric MetO-apoCII is reduced. In contrast, at 0.0005 mM Msr, only 35% of fibrillar MetO-apoC-II is reduced, which increased to only 37% after incubation with a 4fold higher enzyme concentration [Binger 2010]; peptide-L-methionine + thioredoxin disulfide + H2O -> peptide-L-methionine (R)-S-oxide + thioredoxin (the study reveals a mechanism to shuttle oxidizing equivalents from the primary MsrB3 active site toward the enzyme surface, where they would be available for further dithiol-disulfide exchange reactions) [Javitt 2020]; stereospecificity towards R-methionine sulfoxide [Cao 2018]
Cofactors in Homo sapiens: thioredoxin [Moskovitz 2000, Weissbach 2005, Moskovitz 2005a, Petropoulos 2005, Jung 2002, Vougier 2004, Lowther 2002, Schallreuter 2006, Moskovitz 2005b, Marchetti Maria 2005, Binger 2010, Kwak 2012]; dithiothreitol [Jung 2002]; dithiothreitol (can act as cofactor only in vitro showing a much higher activity than thioredoxin) [Sagher 2006]; thioredoxin (natural cofactor, the cofactor can be recycled in vivo by reduction via zinc-containing metallothionein, Zn-MT, after removal of the zinc ion due to its high content of cysteines, mechanism, overview) [Sagher 2006]; thioredoxin independent [Kim 2007]
Metals and ions in Homo sapiens: selenium (selenoprotein) [Jung 2002, He 2018]; the major isozyme of MsrB, MsrB1, is a selenoprotein, selenium affects the expression of MsrB [Moskovitz 2005b]; native isozyme MsrB1 contains selenocysteine, while native isozymes MsrB2 and MsrB3 contain cysteine residues, the thioredoxin dependence is different for selenocysteine- and cysteine-containing enzyme, overview [Kim 2005]; selenium (selenocysteine-containing) [Kim 2007]; Zinc (zinc-containing enzyme) [Kim 2007]; selenium (the presence of the selenium atom in its active site is critical for the catalytic function of this enzyme) [Lourenco Dos Santos 2018]
Activators (+) in Homo sapiens: oxidative stress, e.g. caused by H2O2 up to 0.4 mM, induces enzyme expresssion [Picot 2004]
Inhibitors (-) in Homo sapiens: H2O2 (1 mM, 40% deactivation of MSRB1) [Schallreuter 2008]
KM in Homo sapiens: thioredoxin- and DTT-dependent kinetics of wild-type and mutant enzymes, overview [Kim 2005]; 0.8 mM for L-methionine-(R)-S-oxide (recombinant wild-type isozyme MsrB3 expressed in Escherichia coli) [Kim 2005]
kcat in Homo sapiens: 0.83 s-1 for L-methionine-(R)-S-oxide (recombinant wild-type isozyme MsrB3 expressed in Escherichia coli) [Kim 2005]
Specific activity in Homo sapiens: 0.092 µmol/min/mg (purified recombinant CBS-1, substrate L-methionine (R)-sulfoxide) [Lowther 2002]; thioredoxin- and DTT-dependent activities of mutant enzymes, overview [Kim 2005]; 0.023 µmol/min/mg (purified recombinant wild-type isozyme MsrB3 expressed in Escherichia coli, substrates are L-methionine-(R)-S-oxide and thioredoxin) [Kim 2005]; 0.452 µmol/min/mg (purified recombinant wild-type isozyme MsrB3 expressed in Escherichia coli, substrates are L-methionine-(R)-S-oxide and DTT) [Kim 2005]; 0.071 µmol/min/mg (substrate: cytosolic human thioredoxin 1) [Kim 2008]; 0.12 µmol/min/mg (substrate: Escherichia coli thioredoxin) [Kim 2008]; 0.173 µmol/min/mg (substrate: mitochondrial rat thioredoxin 2 lacking a mitochondrial signal peptid) [Kim 2008]; 0.179 µmol/min/mg (substrate: dithiothreitol) [Kim 2008]
Function in Homo sapiens: physiological function (MSRB2 plays an important function in protecting cones from multiple type of oxidative stress and is critical in preserving central vision) [Pascual 2010]; physiological function (neuronal expression of isoform MsrB3A renders Drosophilaflies resistant to oxidative stress. These flies also show significantly enhanced cold (4°C) and heat (37°C) tolerance. Expression of isoform MsrB3A in the whole body and nervous system extends the lifespan of fruit flies at 29°C by 43-50% and 12-37%, respectively. Additionally, isoform MsrB3A overexpression significantly delays the age-related decline in locomotor activity and fecundity) [Lim 2012]; malfunction (knockdown of MsrB3A in mammalian cells leads to a significant decrease in the resistance to thapsigargin-induced endoplasmic reticulum (ER) stress, but had no effects on the resistance to either dithiothreitol- or tunicamycin-induced ER stress) [Kwak 2012]; physiological function (methionine sulfoxide reductase B3 protects from endoplasmic reticulum (ER) stress. Drosophila flies overexpressing human MsrB3A exhibit significantly increased resistance to ER stress induced by dithiothreitol (cell viability is enhanced by 40% and 30% in the treatment of 0.5 and 1 mM dithiothreitol, respectively). These flies also show slightly enhanced resistance to tunicamycin-induced ER stress. The enzyme may be involved in the regulation of ER homeostasis. Overexpression of MsrB3A in mammalian cells increases resistance to dithiothreitol- and thapsigargin-induced endoplasmic reticulum (ER) stresses. However, MsrB3A overexpression has no effect on the resistance to tunicamycin-induced ER stress) [Kwak 2012]; physiological function (MsrB is implicated in human lens epithelial cell viability) [Lourenco Dos Santos 2018]; physiological function (the enzyme (MsrB3) is able to function in vivo to complement a bacterial strain deficient in endogenous Msr) [Cao 2018]; drug target (the enzyme (MsrB1) may be a therapeutic target with respect to the treatment of hepatocellular carcinoma) [He 2018]; malfunction (MsrB1 knockdown effectively inhibits tumor growth. MsrB1 knockdown reduces hepatocellular carcinoma cell migration and invasion in a transwell assay through inhibition of cytoskeletal rearrangement and spread) [He 2018]; physiological function (methionine sulfoxide reductase B1 regulates hepatocellular carcinoma cell proliferation and invasion via the mitogen-activated protein kinase pathway and epithelial-mesenchymal transition) [He 2018]
Localisation in Homo sapiens: cytosol (Sel-X, a MsrB enzyme form variant) [Weissbach 2005]; mitochondrion (Sel-X, a MsrB enzyme form variant) [Weissbach 2005]; cytosol [Schallreuter 2006]; nucleus [Schallreuter 2006, Lourenco Dos Santos 2018]; cytosol (isozyme MsrB1) [Moskovitz 2005b]; endoplasmic reticulum (isozyme MsrB3) [Moskovitz 2005b, Marchetti Maria 2005]; mitochondrion (isozymes MsrB2 and MsrB3) [Moskovitz 2005b]; subcellular targeting is determined by alternative splicing [Moskovitz 2005b]; nucleus (isozyme MsrB1) [Moskovitz 2005b]; cytosol (isozyme MsrB1 or selenoprotein R) [Marchetti Maria 2005]; mitochondrion (isozyme MsrB2 or CBS-1, and isozyme MsrB3) [Marchetti Maria 2005]; nucleus (isozyme MsrB1 or selenoprotein R) [Marchetti Maria 2005]; endoplasmic reticulum (MsrB3A contains an endoplasmic reticulum signal peptide at the N-terminus and an endoplasmic reticulum retention signal at the C-terminus, and is targeted to the endoplasmic reticulum) [Kim 2007]; mitochondrion (MsrB3B contains a different signal peptide at the N-terminus and is targeted to mitochondria) [Kim 2007]; mitochondrion [Picot 2007, Cabreiro 2008, Pascual 2010, Lourenco Dos Santos 2018]; endoplasmic reticulum [Lim 2012, Kwak 2012, Lourenco Dos Santos 2018]; cytoplasm [Lourenco Dos Santos 2018]; endoplasmic reticulum (two splice variants of the enzyme (Msr B3) that differ in their N-terminal signal sequence, which directs the protein to either the endoplasmic reticulum (ER) or mitochondria) [Cao 2018]; mitochondrion (two splice variants of the enzyme (Msr B3) that differ in their N-terminal signal sequence, which directs the protein to either the endoplasmic reticulum (ER) or mitochondria) [Cao 2018]
Source tissue in Homo sapiens: leukocyte (polymorphonuclear) [Moskovitz 2000]; brain [Moskovitz 2005a, Moskovitz 2005b]; fibroblast (cell line WI-38, young and old cells, enzyme expression pattern during cell development, senescent cells show decreased enzyme expression and activity) [Petropoulos 2005]; WI-38 cell (fibroblast, young and old cells, enzyme expression pattern during cell development) [Petropoulos 2005]; heart (most abundant in ventricles, interventricular septum, and apex) [Jung 2002]; heart ventricle [Jung 2002]; interventricular septum [Jung 2002]; kidney [Jung 2002, Pascual 2010]; liver [Jung 2002, Pascual 2010]; tissue distribution, main expression of CBS1 in muscle tissues, overview [Jung 2002]; skeletal muscle [Jung 2002, Picot 2007, Pascual 2010]; fibroblast (WI-38) [Picot 2004]; enzyme expression level and methionine sulfoxide content in fibroblasts during development, overview [Picot 2004]; WI-38 cell (embryonic fibroblast, activity during development: downregulation during replicative senescence) [Picot 2004]; epidermis [Schallreuter 2006]; melanocyte (epidermal) [Schallreuter 2006]; expression analysis of MsrB isozymes [Schallreuter 2006]; skin [Schallreuter 2006]; bone marrow (isozyme MsrB1) [Marchetti Maria 2005]; cerebellum (isozyme MsrB2) [Marchetti Maria 2005]; colon (isozymes MsrB3 and MsrB2) [Marchetti Maria 2005]; heart (isozymes MsrB3 and MsrB2) [Marchetti Maria 2005]; kidney (isozyme MsrB1 and MsrB2) [Marchetti Maria 2005]; lens (epithelia and fibers, isozymes MsrB1 or selenoprotein R, MsrB2 or CBS-1, and MsrB3, differential expression patterns of isozymes, overview) [Marchetti Maria 2005]; tissue-specific expression of MsrB isozymes, overview [Marchetti Maria 2005]; skeletal muscle (isozymes MsrB1 and MsrB2) [Marchetti Maria 2005]; small intestine (isozyme MsrB3) [Marchetti Maria 2005]; spleen (isozyme MsrB1) [Marchetti Maria 2005]; SRA01/04 cell (i.e. HLE cell, transformed human lens epithelial cells) [Marchetti Maria 2005]; MOLT-4 cell (control and stably overexpressing MsrA (from rat) and MsrB2 (from human). Zinc treatment has a pro-antioxidant effect in MOLT-4 cells by positively modulating the activity of the Msr enzymes. Overexpression of the Msr enzymes, due to their antioxidant properties, counteracts the pro-oxidant effects of zinc treatment, which lead to a cellular protection against protein oxidative damage and cell death, by reducing the production of reactive oxygen species) [Cabreiro 2009]; aorta [Picot 2007]
Source tissue in Homo sapiens: bladder [Picot 2007]; heart [Picot 2007]; heart (highly expressed) [Picot 2007]; liver (highly expressed) [Picot 2007]; skeletal muscle (highly expressed) [Picot 2007]; skin (chronic sun-exposure would result in a decreased expression of two main components of the methionine sulfoxide reductase system, MsrA and MsrB2) [Picot 2007]; WI-38 cell (MsrB2 is downregulated during replicative senescence of WI-38 human fibroblasts) [Picot 2007]; MOLT-4 cell (overexpression of human methionine sulfoxide reductase B2 in mitochondria of acute T-lymphoblastic leukemia MOLT-4 cell line, in which methionine sulfoxide reductase A is missing) [Cabreiro 2008]; epidermis (expression/activities of MSRA and MSRB are significantly decreased in the epidermis of patients with vitiligo compared to healthy controls) [Schallreuter 2008]; brain cortex [Pascual 2010]; cerebellum [Pascual 2010]; D-407 cell [Pascual 2010]; heart (highest expression) [Pascual 2010]; lung [Pascual 2010]; placenta [Pascual 2010]; prostate [Pascual 2010]; retina [Pascual 2010]; small intestine [Pascual 2010]; spleen [Pascual 2010]; stomach [Pascual 2010]; testis [Pascual 2010]; vascular endothelial cell [Lourenco Dos Santos 2018]; hepatoma cell (MsrB1 is highly expressed in HCC tissues and its expression correlates with the prognoses of patients with HCC after hepatectomy) [He 2018]
Variants in Homo sapiens: C105S (site-directed mutagenesis, unaltered activity compared to the wild-type enzyme) [Jung 2002]; C169S (site-directed mutagenesis, active site mutant, completely inactive mutant) [Jung 2002]; W110A (site-directed mutagenesis, reduced activity compared to the wild-type enzyme) [Jung 2002]; H77G (site-directed mutagenesis, mutation of isozyme MsrB3 leads to highly reduced activity with cofactor thioredoxin or DTT compared to wild-type MsrB3) [Kim 2005]; H77G/I81E/N97F (site-directed mutagenesis, mutation of isozyme MsrB3, inactive mutant) [Kim 2005]; H77G/N97F (site-directed mutagenesis, mutation of isozyme MsrB3, inactive mutant) [Kim 2005]; I81E (site-directed mutagenesis, mutation of isozyme MsrB3 leads to slightly increased activity with cofactor thioredoxin and reduced activcity with DTT compared to wild-type MsrB3) [Kim 2005]; substitution of Cys residues abolish the enzyme's activity with thioredoxin and increase the DTT-dependent activity, overview [Kim 2005]; N97F (site-directed mutagenesis, mutation of isozyme MsrB3, the mutant is inactive with cofactor thioredoxin and shows highly reduced activity with cofactor DTT compared to wild-type MsrB3) [Kim 2005]; N97Y (site-directed mutagenesis, mutation of isozyme MsrB3, the mutant shows highly reduced activity with cofactor DTT or thioredoxin compared to wild-type MsrB3) [Kim 2005]
Molecular weight in Homo sapiens: 21000 Da [Lourenco Dos Santos 2018, Cao 2018]
pH optimum in Homo sapiens: 7.5 (assay at) [Moskovitz 2000]; 7.4 (assay at) [Jung 2002, Marchetti Maria 2005]; 6.9 (assay at) [Lowther 2002]
Temperature optimum in Homo sapiens: 37 °C (assay at) [Moskovitz 2000, Jung 2002, Lowther 2002]
Crystal structure in Homo sapiens: hanging drop vapor diffusion method, crystals diffracting to 1.87 A resolution, the MsrB3 structure is determined by using X-ray crystallography [Javitt 2020]
Cloning in Homo sapiens: overexpression of truncated wild-type and mutant enzymes as His-tagged proteins in Escherichia coli, functional coexpression of CBS1 in oocytes with Drosophila melanogaster ShC/B potassium channel [Jung 2002]; expression of MsrB in Escherichia coli strain BL21(DE3) [Vougier 2004]; CBS-1, overexpression of the His-tagged enzyme in Escherichia coli [Lowther 2002]; expression analysis in subcellular fractions of melanocytes, overview [Schallreuter 2006]; expression of wild-type and mutant isozyme MsrB3 in Escherichia coli strain BL21(DE3) [Kim 2005]; human MOLT-4 cell line are stably transfected with the pLXSN retroviral expression vector based on the Moloney murine leukemia virus and Moloney murine sarcoma virus to generate a replication-deficient recombinant retrovirus containing the rat MsrA and the human MsrB2 cDNA. The oxidized protein repair enzymes MsrA and MsrB2, when overexpressed in the cells, are able to counteract the zinc-mediated damaging effects [Cabreiro 2009]; transfection of MOLT-4 cell line by human MsrB2 [Cabreiro 2008]; expressed in Drosophila melanogaster [Lim 2012]; expressed in Drosophila melanogaster, in A-549 cells and human dermal fibroblasts [Kwak 2012]; expression in in Escherichia coli as a fusion with maltose binding protein [Javitt 2020]; expression in Escherichia coli as a fusion protein with GST which is subsequently cleaved after purification [Cao 2018]
Purification in Homo sapiens: recombinant His-tagged wild-type and mutant enzymes from Escherichia coli by nickel affinity chromatography [Jung 2002]; recombinant MsrB from Escherichia coli strain BL21(DE3) [Vougier 2004]; recombinant His-tagged enzyme from Escherichia coli [Lowther 2002]; partially by subcellular fractionation [Schallreuter 2006]; recombinant wild-type and mutant isozyme MsrB3 from Escherichia coli strain BL21(DE3) [Kim 2005]
Names used in Homo sapiens: methionine sulfoxide reductase [Moskovitz 2000, Weissbach 2005, Moskovitz 2005a, Lowther 2002]; MsrB [Weissbach 2005, Moskovitz 2005a, Petropoulos 2005, Jung 2002, Picot 2004, Vougier 2004, Schallreuter 2006, Moskovitz 2005b, Marchetti Maria 2005, Kim 2005, Sagher 2006, Cabreiro 2009, Lim 2012]; Sel-X [Weissbach 2005]; peptide methionine sulfoxide reductase [Petropoulos 2005, Picot 2004, Vougier 2004]; CBS1 [Jung 2002]; peptide methionine sulfoxide reductase type B [Jung 2002]; CBS-1 [Picot 2004, Lowther 2002, Marchetti Maria 2005]; methionine sulfoxide reductase B [Schallreuter 2006, Moskovitz 2005b, Marchetti Maria 2005, Kim 2005, Lim 2012]; the enzyme belongs to the Msr family of enzymes [Moskovitz 2005b]; selenoprotein R [Marchetti Maria 2005]; cysteine-containing methionine-R-sulfoxide reductase [Kim 2005]; selenocysteine-containing methionine-R-sulfoxide reductase [Kim 2005]; methionine sulfoxide reductases B2 [Cabreiro 2009]; methionine sulfoxide reductases B [Kim 2008]; possibly 1.8.4.B3 [Kim 2008]; MsrB3 [Kim 2008, Picot 2007, Kwak 2012, Javitt 2020, Lourenco Dos Santos 2018]; MsrB3 (MsrB3 occurs in two forms, MsrB3A and MsrB3B, owing to alternative first exon splicing) [Kim 2007]; methionine sulfoxide reductase B1 [De Luca 2007, He 2018]; MSRB1 [De Luca 2007, Schallreuter 2008, Lourenco Dos Santos 2018, He 2018]; possibly EC 1.8.4.B3 [Picot 2007]; MsrB2 [Picot 2007, Cabreiro 2008, Binger 2010, Pascual 2010, Lourenco Dos Santos 2018]; methionine sulfoxide reductase B2 [Cabreiro 2008, Binger 2010, Pascual 2010]; MsrB3A (isoform) [Lim 2012]; methionine sulfoxide reductase B3 [Kwak 2012, Cao 2018]

References:
[Moskovitz 2000] Moskovitz, J.; Poston, J.M.; Berlett, B.S.; Nosworthy, N.J.; Szczepanowski, R.; Stadtman, E.R. Identification and characterization of a putative active site for peptide methionine sulfoxide reductase (MsrA) and its substrate stereospecificity (2000), J. Biol. Chem., 275, 14167-14172.
[Weissbach 2005] Weissbach, H.; Resnick, L.; Brot, N. Methionine sulfoxide reductases: history and cellular role in protecting against oxidative damage (2005), Biochim. Biophys. Acta, 1703, 203-212.
[Moskovitz 2005a] Moskovitz, J. Methionine sulfoxide reductases: ubiquitous enzymes involved in antioxidant defense, protein regulation, and prevention of aging-associated diseases (2005), Biochim. Biophys. Acta, 1703, 213-219.
[Petropoulos 2005] Petropoulos, I.; Friguet, B. Protein maintenance in aging and replicative senescence: a role for the peptide methionine sulfoxide reductases (2005), Biochim. Biophys. Acta, 1703, 261-266.
[Jung 2002] Jung, S.; Hansel, A.; Kasperczyk, H.; Hoshi, T.; Heinemann, S.H. Activity, tissue distribution and site-directed mutagenesis of a human peptide methionine sulfoxide reductase of type B: hCBS1 (2002), FEBS Lett., 527, 91-94.
[Picot 2004] Picot, C.R.; Perichon, M.; Cintrat, J.C.; Friguet, B.; Petropoulos, I. The peptide methionine sulfoxide reductases, MsrA and MsrB (hCBS-1), are downregulated during replicative senescence of human WI-38 fibroblasts (2004), FEBS Lett., 558, 74-78.
[Vougier 2004] Vougier, S.; Mary, J.; Dautin, N.; Vinh, J.; Friguet, B.; Ladant, D. Essential role of methionine residues in calmodulin binding to Bordetelle pertussis adenylate cyclase, as probed by selective oxidation and repair by the peptide methionine sulfoxide reductases (2004), J. Biol. Chem., 279, 30210-30218.
[Lowther 2002] Lowther, W.T.; Weissbach, H.; Etienne, F.; Brot, N.; Matthews, B.W. The mirrored methionine sulfoxide reductases of Neisseria gonorrhoeae pilB (2002), Nat. Struct. Biol., 9, 348-352.
[Schallreuter 2006] Schallreuter, K.U.; Rubsam, K.; Chavan, B.; Zothner, C.; Gillbro, J.M.; Spencer, J.D.; Wood, J.M. Functioning methionine sulfoxide reductases A and B are present in human epidermal melanocytes in the cytosol and in the nucleus (2006), Biochem. Biophys. Res. Commun., 342, 145-152.
[Moskovitz 2005b] Moskovitz, J. Roles of methionine suldfoxide reductases in antioxidant defense, protein regulation and survival (2005), Curr. Pharm. Des., 11, 1451-1457.
[Marchetti Maria 2005] Marchetti Maria, A.; Pizarro Gresin, O.; Sagher, D.; Deamicis, C.; Brot, N.; Hejtmancik, J.F.; Weissbach, H.; Kantorow, M. Methionine sulfoxide reductases B1, B2, and B3 are present in the human lens and confer oxidative stress resistance to lens cells (2005), Invest. Ophthalmol. Vis. Sci., 46, 2107-2112.
[Kim 2005] Kim, H.Y.; Gladyshev, V.N. Different catalytic mechanisms in mammalian selenocysteine- and cysteine-containing methionine-R-sulfoxide reductases (2005), PLoS Biol., 3, 2080-2089.
[Sagher 2006] Sagher, D.; Brunell, D.; Hejtmancik, J.F.; Kantorow, M.; Brot, N.; Weissbach, H. Thionein can serve as a reducing agent for the methionine sulfoxide reductases (2006), Proc. Natl. Acad. Sci. USA, 103, 8656-8661.
[Cabreiro 2009] Cabreiro, F.; Picot, C.R.; Perichon, M.; Friguet, B.; Petropoulos, I. Overexpression of methionine sulfoxide reductases A and B2 protects MOLT-4 cells against zinc-induced oxidative stress (2009), Antioxid. Redox Signal., 11, 215-225.
[Kim 2008] Kim, H.Y.; Kim, J.R. Thioredoxin as a reducing agent for mammalian methionine sulfoxide reductases B lacking resolving cysteine (2008), Biochem. Biophys. Res. Commun., 371, 490-494.
[Kim 2007] Kim, H.Y.; Gladyshev, V.N. Methionine sulfoxide reductases: selenoprotein forms and roles in antioxidant protein repair in mammals (2007), Biochem. J., 407, 321-329.
[De Luca 2007] De Luca, A.; Sacchetta, P.; Nieddu, M.; Di Ilio, C.; Favaloro, B. Important roles of multiple Sp1 binding sites and epigenetic modifications in the regulation of the methionine sulfoxide reductase B1 (MsrB1) promoter (2007), BMC Mol. Biol., 8, 39.
[Picot 2007] Picot, C.R.; Moreau, M.; Juan, M.; Noblesse, E.; Nizard, C.; Petropoulos, I.; Friguet, B. Impairment of methionine sulfoxide reductase during UV irradiation and photoaging (2007), Exp. Gerontol., 42, 859-863.
[Cabreiro 2008] Cabreiro, F.; Picot, C.R.; Perichon, M.; Castel, J.; Friguet, B.; Petropoulos, I. Overexpression of mitochondrial methionine sulfoxide reductase B2 protects leukemia cells from oxidative stress-induced cell death and protein damage (2008), J. Biol. Chem., 283, 16673-16681.
[Schallreuter 2008] Schallreuter, K.U.; Ruebsam, K.; Gibbons, N.C.; Maitland, D.J.; Chavan, B.; Zothner, C.; Rokos, H.; Wood, J.M. Methionine sulfoxide reductases A and B are deactivated by hydrogen peroxide (H2O2) in the epidermis of patients with vitiligo (2008), J. Invest. Dermatol., 128, 808-815.
[Binger 2010] Binger, K.J.; Griffin, M.D.; Heinemann, S.H.; Howlett, G.J. Methionine-oxidized amyloid fibrils are poor substrates for human methionine sulfoxide reductases A and B2 (2010), Biochemistry, 49, 2981-2983.
[Pascual 2010] Pascual, I.; Larrayoz, I.M.; Campos, M.M.; Rodriguez, I.R. Methionine sulfoxide reductase B2 is highly expressed in the retina and protects retinal pigmented epithelium cells from oxidative damage (2010), Exp. Eye Res., 90, 420-428.
[Lim 2012] Lim, D.H.; Han, J.Y.; Kim, J.R.; Lee, Y.S.; Kim, H.Y. Methionine sulfoxide reductase B in the endoplasmic reticulum is critical for stress resistance and aging in Drosophila (2012), Biochem. Biophys. Res. Commun., 419, 20-26.
[Kwak 2012] Kwak, G.H.; Lim, D.H.; Han, J.Y.; Lee, Y.S.; Kim, H.Y. Methionine sulfoxide reductase B3 protects from endoplasmic reticulum stress in Drosophila and in mammalian cells (2012), Biochem. Biophys. Res. Commun., 420, 130-135.
[Javitt 2020] Javitt, G.; Cao, Z.; Resnick, E.; Gabizon, R.; Bulleid, N.J.; Fass, D. Structure and electron-transfer pathway of the human methionine sulfoxide reductase MsrB3 (2020), Antioxid. Redox Signal., 33, 665-678 .
[Lourenco Dos Santos 2018] Lourenco Dos Santos, S.; Petropoulos, I.; Friguet, B. The oxidized protein repair enzymes methionine sulfoxide reductases and their roles in protecting against oxidative stress, in ageing and in regulating protein function (2018), Antioxidants (Basel), 7, 191 .
[Cao 2018] Cao, Z.; Mitchell, L.; Hsia, O.; Scarpa, M.; Caldwell, S.T.; Alfred, A.D.; Gennaris, A.; Collet, J.F.; Hartley, R.C.; Bulleid, N.J. Methionine sulfoxide reductase B3 requires resolving cysteine residues for full activity and can act as a stereospecific methionine oxidase (2018), Biochem. J., 475, 827-838 .
[He 2018] He, Q.; Li, H.; Meng, F.; Sun, X.; Feng, X.; Chen, J.; Li, L.; Liu, J. Methionine sulfoxide reductase B1 regulates hepatocellular carcinoma cell proliferation and invasion via the mitogen-activated protein kinase pathway and epithelial-mesenchymal transition (2018), Oxid. Med. Cell. Longev., 2018, 5287971 .